IRS1: innate immunity interactions
Curated in InnateDB. Organism: Homo sapiens.

- APP interacts with IRS1 (physical association). protein array, PMID 21832049
- IKBKB physically interacts with IRS1 (physical interaction). anti tag coimmunoprecipitation, kidney cell line, PMID 12351658
- IRS1 interacts with MTOR (physical association). coimmunoprecipitation, epithelial cell, breast adenocarcinoma cell line, PMID 15952059; affinity chromatography technology, PMID 11287630; affinity chromatography technology, PMID 16354680
- IRS1 interacts with SMAD3 (physical association). tandem affinity purification, keratinocyte, keratinocyte cell line, PMID 18729074; affinity chromatography technology, PMID 18729074
- IRS1 physically interacts with CHUK (physical interaction). coimmunoprecipitation, epithelial cell, liver cancer cell, PMID 12351658
- IRS1 physically interacts with SOCS7 (physical interaction). anti tag coimmunoprecipitation, kidney cell line, PMID 16127460
- JAK1 physically interacts with IRS1 (physical interaction). coimmunoprecipitation, thymocyte, PMID 9233603; enzymatic study, PMID 9492017
- JAK3 physically interacts with IRS1 (physical interaction). coimmunoprecipitation, thymocyte, PMID 9233603
- PIK3R1 physically interacts with IRS1 (physical interaction). gst pull down, PMID 16230374; far western blotting, PMID 12107746; unspecified method, PMID 22974441
- Phosphorylation of IRS1 by IKBKB (phosphorylation; IKBKB as enzyme, IRS1 as enzyme target). in-gel kinase assay, PMID 12351658
- Phosphorylation of IRS1 by CHUK (phosphorylation; CHUK as enzyme, IRS1 as enzyme target). in-gel kinase assay, kidney cell line, PMID 12351658